# compound 1b [PMID: 37562607]
Type: synthetic organic

Targets:
- CoV Non-structural protein 13 [ORF1ab] (allosteric modulator, inhibition; pIC50 5.3; sars-cov-2; PMID 37562607)
- CoV Non-structural protein 13 [ORF1ab] (allosteric modulator, inhibition; pIC50 5.1; sars-cov-2; PMID 37562607)